PHYH: innate immunity interactions
Curated in InnateDB. Organism: Homo sapiens.

- APP physically associates with PHYH (physical association). protein array, PMID 21832049